Organism: Homo sapiens
Source: UbiBrowser, known E3 ligase substrates

Substrates (1):
- UCKL1 (uridine-cytidine kinase 1 like 1): PMID 16709802

E3 family: RING
E3 ubiquitin ligase: RNF19B (ring finger protein 19B)
